Purine nucleoside salvage in Mus musculus (Mouse)

Class: Purine metabolism

Member: Purine nucleoside phosphorylase, gene Pnp, UniProt P23492, EC 2.4.2.1
  inosine + phosphate = alpha-D-ribose 1-phosphate + hypoxanthine [RHEA:27646] PMID:10859343, PMID:22521465
  guanosine + phosphate = alpha-D-ribose 1-phosphate + guanine [RHEA:13233] PMID:10859343
  2'-deoxyguanosine + phosphate = 2-deoxy-alpha-D-ribose 1-phosphate + guanine [RHEA:27738] PMID:10859343
  2'-deoxyinosine + phosphate = 2-deoxy-alpha-D-ribose 1-phosphate + hypoxanthine [RHEA:27750] PMID:10859343
  Location: Cytoplasm, cytosol
  Evidence for the pathway: experimental (PMID:10859343, PMID:6407470)
